MNXR165452: reaction in the MetaNetX namespace

Reaction: a 5'-end (N(7)-methyl 5'-triphosphoguanosine)-(purine-ribonucleoside) in mRNA + S-adenosyl-L-homocysteine = a 5'-end (5'-triphosphoguanosine)-(purine-ribonucleoside) in mRNA + S-adenosyl-L-methionine
Not balanced or not checked.
Compounds:
- a 5'-end (N(7)-methyl 5'-triphosphoguanosine)-(purine-ribonucleoside) in mRNA (MNXM1090605; rheaG:12925)
- S-adenosyl-L-homocysteine (MNXM1102167; chebi:57856), C14H20N6O5S, charge 0, SMILES NC1=NC=NC2=C1N=CN2[C@@H]1O[C@H](CSCC[C@H]([NH3+])C(=O)[O-])[C@@H](O)[C@H]1O
- a 5'-end (5'-triphosphoguanosine)-(purine-ribonucleoside) in mRNA (MNXM1090640; rheaG:13407)
- S-adenosyl-L-methionine (MNXM1363767; chebi:59789), C15H23N6O5S, charge 1, SMILES C[S+](CC[C@H]([NH3+])C(=O)[O-])C[C@H]1O[C@@H](N2C=NC3=C2N=CN=C3N)[C@H](O)[C@@H]1O

The same reaction in each source database:
- Rhea 11220: a 5'-end (5'-triphosphoguanosine)-(purine-ribonucleoside) in mRNA + S-adenosyl-L-methionine = a 5'-end (N(7)-methyl 5'-triphosphoguanosine)-(purine-ribonucleoside) in mRNA + S-adenosyl-L-homocysteine
